Modeling the interactions between osteoblast and osteoclast activities in bone remodeling (CellML model, repository ModelEngineering/ExplorerSB)

Publication: PMID 15234198

This CellML model represents an extension of the core model such that osteoclasts are being removed at a constant rate from day 20 to day 80. The model runs in both OpenCell and COR to recreate the published results. The units are consistent throughout.
ABSTRACT: We propose a mathematical model explaining the interactions between osteoblasts and osteoclasts, two cell types specialized in the maintenance of the bone integrity. Bone is a dynamic, living tissue whose structure and shape continuously evolves during life. It has the ability to change architecture by removal of old bone and replacement with newly formed bone in a localized process called remodeling. The model described here is based on the idea that the relative proportions of immature and mature osteoblasts control the degree of osteoclastic activity. In addition, osteoclasts control osteoblasts differentially depending on their stage of differentiation. Despite the tremendous complexity of the bone regulatory system and its fragmentary understanding, we obtain surprisingly good correlations between the model simulations and the experimental observations extracted from the literature. The model results corroborate all behaviors of the bone remodeling system that we have simulated, including the tight coupling between osteoblasts and osteoclasts, the catabolic effect induced by continuous administration of PTH, the catabolic action of RANKL, as well as its reversal by soluble antagonist OPG. The model is also able to simulate metabolic bone diseases such as estrogen deficiency, vitamin D deficiency, senescence and glucocorticoid excess. Conversely, possible routes for therapeutic interventions are tested and evaluated. Our model confirms that anti-resorptive therapies are unable to partially restore bone loss, whereas bone formation therapies yield better results. The model enables us to determine and evaluate potential therapies based on their efficacy. In particular, the model predicts that combinations of anti-resorptive and anabolic therapies provide significant benefits compared with monotherapy, especially for certain type of skeletal disease. Finally, the model clearly indicates that increasing the size of the pool of preosteoblasts is an essential ingredient for the therapeutic manipulation of bone formation. This model was conceived as the first step in a bone turnover modeling platform. These initial modeling results are extremely encouraging and lead us to proceed with additional explorations into bone turnover and skeletal remodeling.
The original paper reference is cited below:
Modeling the interactions between osteoblast and osteoclast activities in bone remodeling, Vincent Lemaire, Frank L. Tobin, Larry D. Greller, Carolyn R. Cho, and Larry J. Suva, 2004, Journal of Theoretical Biology, 229, 293-309. PubMed ID: 15234198

Component R
  values: R = 0.00077 picomolar
  d(R)/dtime = DR * pi_C - DB / pi_C * R
Component B
  values: B = 0.00073 picomolar
  d(B)/dtime = DB / pi_C * R - kB * B
Component C
  values: C = 0.00091 picomolar
  d(C)/dtime = DC * pi_L - DA * pi_C * C + f
  f = {-0.00029 if time > 20 and time <= 80; otherwise 0}
Component pi_L
  values: k1 = 0.01 second order rate constant, k2 = 10 first order rate constant, k3 = 0.00058 second order rate constant, k4 = 0.017 first order rate constant, K = 10 picomolar, ko = 0.35 first order rate constant, Io = 0 flux, IL = 0 flux, rL = 1000 flux, KOP = 200000 picomole day picomole cells, KLP = 3e+06 picomole picomole cells
  pi_L = k3 / k4 * KLP / 1 * pi_P * B / (1 + k3 * K / k4 + k1 / (k2 * ko) * (KOP / 1 / pi_P * R + Io)) * (1 + IL / rL)
Component model_parameters
  values: DA = 0.7 first order rate constant, DC = 0.0021 flux, DR = 0.0007 flux, kB = 0.189 first order rate constant, f0 = 0.05, dB = 0.7 first order rate constant, IP = 0 flux, kP = 86 first order rate constant, C_s = 0.005 picomolar, SP = 250 flux, k5 = 0.02 second order rate constant, k6 = 3 first order rate constant
  DB = f0 * dB
  pi_C = (C + f0 * C_s) / (C + C_s)
  pi_P = (P + P_0) / (P + P_s)
  P = IP / kP
  P_0 = SP / kP
  P_s = k6 / k5